AGN 193109
Xenopus laevis, Comparative Toxicogenomics Database, MeSH C096920

AGN 193109 results in increased expression of mRNA:
- ESR-5.L, GDF3, HES5.3.L, HES5.6.L, HOXA11, HOXA9, HOXC10, MSGN1.L, NOT.L, PNP, T2 (PMID 24821986)
